# The Sweet; PQ-loop; Saliva; MtN3 (Sweet) Family (TC 2.A.123)

Transporter Classification Database family. Class 2: Electrochemical Potential-driven Transporters; subclass 2.A: Porters (uniporters, symporters, antiporters). Superfamily: Transporter-Opsin-G protein-coupled receptor (TOG) Superfamily.

The eukaryotic proteins of the SWEET family are found in plants, animals, protozoans, bacteria, etc. They have 7 TMSs in a 3+1+3 repeat arrangement. These proteins appear to catalyze facilitated diffusion (entry or export) of sugars across the plant plasma membrane or the endoplasmic reticulum membrane (Takanaga and Frommer, 2010). Plant sweets fall into four subclades (Chen et al., 2010). The tomato genome encodes 29 SWEETs. Feng et al. 2015 analyzed the structures, conserved domains, and phylogenetic relationships of these proteins, and also analyzed the transcript levels of SWEET genes in various tissues, organs, and developmental stages in response to exogenous sugar and adverse environmental stress (e.g., high and low temperatures). The phylogeny of SWEETS has been described (Jia et al. 2017). A database (dbSWEET) of SWEET homologues is freely available to the scientific community at http://bioinfo.iitk.ac.in/bioinfo/dbSWEET/Home (Gupta and Sankararamakrishnan 2018). SWEETs perform diverse physiological functions in plants such as pollen nutrition, nectar secretion, seed filling, phloem loading, and pathogen nutrition (Jeena et al. 2019). Various SWEETS transport various sugars such as sucrose, fructose, glucose, galactose, and mannose (Hu et al. 2019). SWEETS play important roles in sugar efflux, pollen nutrition, nectar secretion, phloem transport, and seed development (Cao et al. 2019). Identification and expression analysis of the SWEET gene family from Poa pratensis under abiotic Stresses has been published (Zhang et al. 2020). The role of SWEET proteins in fruit development and abiotic stress in pomegranate (Punica granatum) has been reviewed (Kumawat et al. 2022). Garlic (Allium sativum L.) has 27 genes encoding clade I-IV SWEET proteins. The promoters of these genes contained hormone- and stress-sensitive elements associated with plant response to phytopathogens (Filyushin et al. 2023). The HuSWEET Family in Pitaya (Hylocereus undatus) has been identified, and key roles of HuSWEET12a and HuSWEET13d in sugar accumulation have been established (Jiang et al. 2023). Genome-wide identification and expression analysis of the SWEET gene family in annual alfalfa (Medicago polymorpha) has been achieved (Liu et al. 2023).

On average, angiosperm genomes contain approximately 20 SWEET paralogs, most of which serve distinct physiological roles. In Arabidopsis, AtSWEET8 and 13 feed the pollen; SWEET 11 and 12 provide sucrose to MFS-type sucrose transporters for phloem loading; AtSWEET11, 12 and 15 have distinct roles in seed filling; AtSWEET16 and 17 are vacuolar hexose transporters; and SWEET9 is essential for nectar secretion (Eom et al. 2015). The remaining family members await characterization, and could play roles in the gametophyte and elsewhere in the plant. In rice and cassava, and possibly other systems, sucrose transporting SWEETs play central roles in pathogen resistance. Plant sweets participate in diverse physiological processes, including pathogen nutrition, seed filling, nectar secretion, and phloem loading. There are 28 SWEET genes in tea (Camellia sinensis), and several members from the CsSWEET gene family have been localized and characterized (Jiang et al. 2021). Members of this family have been reported to have the MtN3 fold (Ferrada and Superti-Furga 2022). AtSWEET11 and AtSWEET12 transporters function in tandem to modulate sugar flux in plants (Fatima et al. 2023). SWEET proteins are involved in sugar efflux, phloem loading, reproductive development, plant senescence, and stress responses. There are 23 SWEET transporter encoded within the Medicago polymorpha (alfalfa) genome (Liu et al. 2023), and the transcriptional regulation of several have been determined.

Sugar efflux transporters are essential for the maintenance of animal blood glucose levels, plant nectar production, and plant seed and pollen development. Chen et al. (2010) reviewed evidence for a new class of sugar transporters, named SWEETs. At least six out of seventeen Arabidopsis, two out of over twenty rice and two out of seven homologues in Caenorhabditis elegans, and the single copy human protein, mediate glucose transport. Arabidopsis SWEET8 is essential for pollen viability, and the rice homologues SWEET11 and SWEET14 are specifically exploited by bacterial pathogens for virulence by means of direct binding of a bacterial effector to the SWEET promoter. Bacterial symbionts and fungal and bacterial pathogens induce the expression of different SWEET genes, indicating that the sugar efflux function of SWEET transporters is targeted by pathogens and symbionts for nutritional gain. The metazoan homologues may be involved in sugar efflux from intestinal, liver, epididymis and mammary cells.

Plants transport fixed carbon predominantly as sucrose, which is produced in mesophyll cells and imported into phloem cells for translocation throughout the plant. It had not been known how sucrose migrates from sites of synthesis in the mesophyll to the phloem, or which cells mediate efflux into the apoplasm as a prerequisite for phloem loading by the SUT sucrose-H+ (proton) cotransporters. Using optical sucrose sensors, Chen et al. (2012) identified a subfamily of SWEET sucrose efflux transporters. AtSWEET11 and 12 localize to the plasma membrane of the phloem. Mutant plants carrying insertions in AtSWEET11 and 12 are defective in phloem loading, thus revealing a two-step mechanism of SWEET-mediated export from parenchyma cells feeding H+-coupled import into the sieve element-companion cell complex. Restriction of intercellular transport to the interface of adjacent phloem cells may be an effective mechanism to limit the availability of photosynthetic carbon in the leaf apoplasm in order to prevent pathogen infections.

Many bacterial homologues (semisweets) have only 3 TMSs and are half sized, but they nevertheless are members of the MtN3 family with a single 3 TMS repeat unit per polypeptide chain. Other bacterial homologues have 7 TMSs as do most eukaryotic proteins in this family. The SWEET family is large and diverse. These semisweet proteins probably all function as dimeric carriers. The prokaryotic members of this family have been studied and reviewed (Jia et al. 2018). Conservation patterns of known residues in the selectivity-filter have been used to predict the substrate preference of plant SWEETs and some clusters of metazoans and bacteria. Some residues at the gating and substrate-binding regions, pore-facing positions and at the helix-helix interface are conserved across all taxonomic groups. Conservation of polar/charged residues at specific pore-facing positions, helix-helix interface and in loops seems to be unique for plant SWEETs (Gupta and Sankararamakrishnan 2024).

Arabidopsis SWEETs homo- and heterooligomerize. Xuan et al., (2013) examined mutant SWEET variants for negative dominance to test if oligomerization is necessary for function. Mutation of the conserved Y57 or G58 residues in SWEET1 led to loss of activity. Coexpression of the defective mutants with functional A. thaliana SWEET1 inhibited glucose transport, indicating that homooligomerization is necessary for function. Collectively, these data imply that the basic unit of SWEETs, is a 3-TMS unit and that a functional transporter contains at least four such domains. The radish (Rs)SWEET genes play vital roles in reproductive organ development (Liu et al. 2023). Genome-wide identification and expression analyses of SWEET gene family reveal potential roles in plant development, fruit ripening and abiotic stress responses in cranberry (Vaccinium macrocarpon Ait) (Chen et al. 2024).

Plant SWEETs play crucial roles in cellular sugar efflux processes: phloem loading, pollen nutrition and nectar secretion. Bacterial SemiSWEETs often consist of a triple-helix bundle and form semi-symmetrical, parallel dimers, thereby generating the translocation pathway. Two SemiSWEET isoforms have been crystallized, one in an apparently open state and one in an occluded state, indicating that SemiSWEETs and SWEETs are transporters that undergo rocking-type movements during the transport cycle (Xu et al., 2014). In SemiSWEETs and SWEETs, two triple-helix bundles are arranged in a parallel configuration to produce the 6- and (3 + 1 + 3) -transmembrane-helix pores, respectively. Given the similarity of SemiSWEETs and SWEETs to PQ-loop amino acid transporters and to mitochondrial pyruvate carriers (MPCs), the structures characterized by Xu et al., 2014 may also be relevant to other transporters in the TOG superfamily (Yee et al. 2013). Characterization and expression profiling of the 30 SWEET proteins (8 with one repeat unit, 21 with two, and 1 with 4) in cabbage (Brassica oleracea) revealed their roles in chilling and clubroot disease responses. The sucrose transport gene FaSWEET9a, regulated by the FaDOF2 transcription factor, promotes sucrose accumulation in strawberries (Xu et al. 2025).

Latorraca et al. 2017; captured the translocationprocess by crystallography and unguided molecular dynamics simulations, providing an atomic-level description of alternating access transport. Simulations of a SWEET-family transporter initiated from an outward-open, glucose-bound structure spontaneously adopts occluded and inward-open conformations matching crystal structures. Mutagenesis experiments validated simulation predictions suggesting that state transitions are driven by favorable interactions formed upon closure of extracellular and intracellular 'gates' and by an unfavorable transmembrane helix configuration when both gates are closed. This mechanism leads to tight allosteric coupling between gates, preventing them from opening simultaneously. The substrate appears to take a 'free ride' across the membrane without causing major structural rearrangements in the transporter.

Plant SWEET sugar transporters play roles in phloem transport, nectar secretion, pollen nutrition, stress tolerance, and plant-pathogen interactions (Gao et al. 2017). Fify nine family members have been identified in wheat. Phylogenetic relationships, numbers of TMSs, gene structures, and motifs showed that TaSWEETs have 3-7 TMSs fall into four clades with 10 different types of motifs. Examination of the expression patterns of 18 SWEET genes revealed that a few are tissue-specific while most are ubiquitously expressed. Using a stem rust-susceptible cultivar, 'Little Club' (LC) the expression of five SWEETs tested induced following inoculation (Gao et al. 2017). Sugar is transported via SWEETS and semi-SWEETS from the extracellular side (via an outward-open state) to the intracellular side (inward-open state) through an intermediate occluded state with both extracellular and intracellular gates closed (Bera and Klauda 2018).

SWEET transporters play roles in phloem loading, seed and fruit development, pollen development, and stress response in plants. Longan (Dimocarpus longan), a subtropic fruit tree with high economic value, is sensitive to cold. A total of 20 longan SWEET (DlSWEET) genes were identified, and their phylogenetic relationships, gene structures, cis-acting elements, and tissue-specific expression patterns were systematically analyzed (Fang et al. 2022). This family is divided into four clades. Gene structure and motif analyses indicated that the majority of DlSWEETs in each clade share similar exon-intron organization and conserved motifs. Tissue-specific gene expression suggested diverse possible functions for DlSWEET genes. DlSWEET1 responds to cold stress, and the overexpression of DlSWEET1 improved cold tolerance in transgenic Arabidopsis, suggesting that DlSWEET1 might play a positive role in D. longan's responses to cold stress (Fang et al. 2022).

The SWEET family is a member of the TOG superfamily, which is believed to have arisen via the pathway:

2 TMSs --> 4 TMSs --> 8 TMSs --> 7 TMSs --> 3 + 3 TMSs (Shlykov et al. 2012; Yee et al. 2013).

The generalized reation catalyzed by known proteins of this family is:

sugars (in) ⇌ sugars (out)